Polycomb repressive complex 2.1, EZH2-RBBP7-PCL1-EPOP variant
Organism: Homo sapiens
Complex Portal accession: CPX-2325
Also called: ESC/E(Z) complex; PRC2.1 complex

Histone-lysine N-methyltransferase which trimethylates Lys-10 (H3K9me3) and Lys-28 on histone H3 (H3K27me3) leading to transcriptional silencing of genes critical for development and stem cell differentiation. Also mediates mono and dimethylation of H3K27. PRC2 is preferably targeted to CpG islands in cells. EZH2, rather than EZH1, appears to be the main PRC2 methyltransferase and is responsible for the deposition of most H3K27me3 marks. EPOP acts as a bridge between the PRC2 complex and the elongin BC E3 ubiquitin ligase complexes. This interaction is required to fine-tune the transcriptional status of polycomb group target genes in embryonic stem cells by restricting excessive activity of the PRC2 complex.

Properties: The core of PRC2 is organized into an upper catalytic lobe comprised of EZH1/2, EED, and the C-terminus of SUZ12, and a lower regulatory lobe containing RBBP4/7 and the N-terminus of SUZ12.

Gene Ontology: negative regulation of transcription by RNA polymerase II (GO:0000122); nucleus (GO:0005634); heterochromatin formation (GO:0031507); ESC/E(Z) complex (GO:0035098); histone methyltransferase activity (H3-K27 specific) (GO:0046976)

Components:
- EPOP (Elongin BC and Polycomb repressive complex 2-associated protein, UniProt A6NHQ4)
- PHF1 (PHD finger protein 1, UniProt O43189)
- EED (Polycomb protein EED, UniProt O75530)
- SUZ12 (Polycomb protein SUZ12, UniProt Q15022)
- EZH2 (Histone-lysine N-methyltransferase EZH2, UniProt Q15910)
- RBBP7 (Histone-binding protein RBBP7, UniProt Q16576)

EC: 2.1.1.356
Rhea reactions: RHEA:60292
PDB structures: 5GSA, 5H15, 5H17, 5H19, 5H24, 5H25, 5WG6, 6LO2, 6U4Y, 7QJU, 5H14
Evidence: biological system reconstruction evidence based on inference from background scientific knowledge used in manual assertion (ECO:0005547)
References: PMID 33514705, PMID 35800061